L-rhamnose metabolism in Ligilactobacillus salivarius (strain UCC118) (Lactobacillus salivarius)

Class: Carbohydrate metabolism

Member: L-rhamnose mutarotase, gene rhaM (LSL_1753), UniProt Q1WRE3, EC 5.1.3.32
  alpha-L-rhamnose = beta-L-rhamnose [RHEA:25584]
  Location: Cytoplasm
  Function: Involved in the anomeric conversion of L-rhamnose.
  Evidence for the pathway: by sequence model
